SynGO synapse annotation of Kifap3
Organism: Mus musculus
Type: Gene Ontology causal activity model
Rationale: The established heterotrimeric (KIF3A/KIF3B/KAP3) complex (KIF3 complex) is here shown to transport NR2 into dendritic spines (Fig. 7E). Figure 1: KIF3B binds to the NR2A complex and both interact with all KIF3 complex subunits as expected. Figure 2: KIF3B is essential for the postsynaptic localization of NR2A and NR2B in hippocampal neurons. Figure 3: KIF3B transports NR2A, but not NR2B. Figure 7: The expression of KIF3B, but not mutated KIF3B, restores spine morphology and NR2A surface expression.. Experimental description: Results: "Immunoblotting of crude extracts of the Kif3b+/- mouse brains ..."

Annotated activities:
1. activity of Kifap3 [PMID 31746486]
   part of: anterograde dendritic transport of neurotransmitter receptor complex (occurs in glutamatergic synapse (part of hippocampal formation)) [PMID 31746486]

Gene products: Kifap3